Pathway figure: Awakening endogenous repair: salidroside boosts mitophagy in NPMSCs via SIRT1/FOXO3 to combat intervertebral disc degeneration
Paper: Awakening endogenous repair: salidroside boosts mitophagy in NPMSCs via SIRT1/FOXO3 to combat intervertebral disc degeneration. Zhengguang Li, et al. Stem Cell Res Ther. 2026;17(NA). PMC13326421, F13
Candidate Homo sapiens genes, from OCR of the figure and alias matching: SIRT1, BNIP3, FOXO3

Caption: Graphical abstract of the proposed mechanism by which Sal mitigates apoptosis in NPMSCs via the SIRT1/FOXO3-mitophagy pathway (Created in BioRender)
